7,8-dihydroneopterin triphosphate biosynthesis in Mannheimia succiniciproducens (strain KCTC 0769BP / MBEL55E)

Class: Cofactor biosynthesis

Sub-pathway: 7,8-dihydroneopterin triphosphate from GTP
Step 1 of 1: GTP cyclohydrolase 1, gene folE (MS1043), UniProt Q65TR0, EC 3.5.4.16
  GTP + H2O = 7,8-dihydroneopterin 3'-triphosphate + formate + H(+) [RHEA:17473]
  Evidence for the pathway: by sequence model
